Relations of Homo sapiens SNORD116-13 in Comparative Toxicogenomics Database, through Pathway Commons

SNORD116-13 is affected by benzo[a]pyrene [PMID 27901495]; cadmium dichloride [PMID 26314618]; doxorubicin [PMID 26842497]; nickel sulfate [PMID 22714537]; sodium arsenite [PMID 22714537]; sulforaphane [PMID 26833863].